KEGG pathway: Pyruvate metabolism

74 reactions in ModelSEED biochemistry, ordered through shared intermediates.

1. rxn00011 | pyruvate:thiamin diphosphate acetaldehydetransferase (decarboxylating) | CO2 + 2-Hydroxyethyl-ThPP <=> Pyruvate + TPP + H+ | EC 1.2.4.1, 2.2.1.6, 4.1.1.1
2. rxn00147 | ATP:pyruvate,water phosphotransferase | H2O + ATP + Pyruvate <=> Phosphate + AMP + Phosphoenolpyruvate + 2 H+ | EC 2.7.9.2; dG'0 -2.5 +/- 0.0 kcal/mol (openTECR)
3. rxn00251 | phosphate:oxaloacetate carboxy-lyase (adding phosphate;phosphoenolpyruvate-forming) | H2O + CO2 + Phosphoenolpyruvate => Phosphate + Oxaloacetate + H+ | EC 4.1.1.31
4. rxn00162 | oxaloacetate carboxy-lyase (pyruvate-forming) | Oxaloacetate + H+ => CO2 + Pyruvate | EC 1.1.1.38, 1.1.1.40, 4.1.1.112, 4.1.1.3; dG'0 -4.9 +/- 0.9 kcal/mol (Group contribution)
5. rxn00148 | ATP:pyruvate 2-O-phosphotransferase | ATP + Pyruvate <=> ADP + Phosphoenolpyruvate + H+ | EC 2.7.1.40; dG'0 4.7 +/- 1.1 kcal/mol (openTECR)
6. rxn00151 | ATP:pyruvate,phosphate phosphotransferase | ATP + Phosphate + Pyruvate <=> PPi + AMP + Phosphoenolpyruvate + H+ | EC 2.7.9.1; dG'0 3.9 +/- 1.5 kcal/mol (openTECR)
7. rxn00247 | ATP:oxaloacetate carboxy-lyase (transphosphorylating;phosphoenolpyruvate-forming) | ATP + Oxaloacetate <=> ADP + CO2 + Phosphoenolpyruvate | EC 4.1.1.49
8. rxn00252 | diphosphate:oxaloacetate carboxy-lyase (transphosphorylating;phosphoenolpyruvate-forming) | PPi + Oxaloacetate <=> Phosphate + CO2 + Phosphoenolpyruvate | EC 4.1.1.38
9. rxn00305 | GTP:oxaloacetate carboxy-lyase (adding GTP;phosphoenolpyruvate-forming) | Oxaloacetate + GTP <=> CO2 + GDP + Phosphoenolpyruvate | EC 4.1.1.32
10. rxn00519 | ITP:oxaloacetate carboxy-lyase (adding ITP; phosphoenolpyruvate-forming) | Oxaloacetate + ITP <=> CO2 + Phosphoenolpyruvate + IDP | EC 4.1.1.32
11. rxn00164 | 2-Hydroxyethylenedicarboxylate carboxy-lyase (pyruvate-forming) | H+ + enol-Oxaloacetate => CO2 + Pyruvate | EC 4.1.1.-
12. rxn00152 | Pyruvate:oxygen 2-oxidoreductase (phosphorylating) | O2 + Phosphate + Pyruvate + H+ => CO2 + H2O2 + Acetylphosphate | EC 1.2.3.3; dG'0 -45.7 +/- 1.3 kcal/mol (Group contribution)
13. rxn00227 | Acetyl phosphate phosphohydrolase | H2O + Acetylphosphate => Phosphate + Acetate + H+ | EC 3.6.1.7; dG'0 -9.4 +/- 0.2 kcal/mol (eQuilibrator)
14. rxn00172 | Acetate:CoA ligase (ADP-forming) | ATP + CoA + Acetate <=> ADP + Phosphate + Acetyl-CoA | EC 6.2.1.13; dG'0 0.7 +/- 0.5 kcal/mol (openTECR)
15. rxn00157 | Acetyl-CoA:formate C-acetyltransferase | Acetyl-CoA + Formate <=> CoA + Pyruvate | EC 2.3.1.54; dG'0 4.0 +/- 0.0 kcal/mol (openTECR)
16. rxn00156 | pyruvate:oxygen 2-oxidoreductase (CoA-acetylating) | O2 + CoA + Pyruvate + H+ => CO2 + Acetyl-CoA + H2O2 | EC 1.2.3.6
17. rxn00170 | Acetyl-CoA hydrolase | H2O + Acetyl-CoA => CoA + Acetate + H+ | EC 3.1.2.1; dG'0 -7.1 +/- 0.1 kcal/mol (eQuilibrator)
18. rxn00225 | ATP:acetate phosphotransferase | ATP + Acetate <=> ADP + Acetylphosphate | EC 2.7.2.1, 2.7.2.15; dG'0 3.2 +/- 0.4 kcal/mol (openTECR)
19. rxn00173 | acetyl-CoA:phosphate acetyltransferase | Phosphate + Acetyl-CoA <=> CoA + Acetylphosphate | EC 2.3.1.8; dG'0 2.9 +/- 0.2 kcal/mol (openTECR)
20. rxn00230 | diphosphate:acetate phosphotransferase | PPi + Acetate <=> Phosphate + Acetylphosphate | EC 2.7.2.12; dG'0 5.4 +/- 0.2 kcal/mol (eQuilibrator)
21. rxn00176 | acetyl adenylate:CoA acetyltransferase | CoA + Acetyl adenylate => AMP + Acetyl-CoA + H+ | EC 6.2.1.1
22. rxn00178 | Acetyl-CoA:acetyl-CoA C-acetyltransferase | 2 Acetyl-CoA <=> CoA + Acetoacetyl-CoA | EC 2.3.1.9; dG'0 5.7 +/- 0.6 kcal/mol (openTECR)
23. rxn00202 | acetyl-CoA:2-oxoglutarate C-acetyltransferase (thioester-hydrolysing, carboxymethyl forming) | CoA + H+ + Homocitrate <=> H2O + Acetyl-CoA + 2-Oxoglutarate | EC 2.3.3.14, 4.1.3.21; dG'0 8.3 +/- 0.7 kcal/mol (eQuilibrator)
24. rxn00533 | Acetyl-CoA:carbon-dioxide ligase (ADP-forming) | ATP + Acetyl-CoA + H2CO3 <=> ADP + Phosphate + H+ + Malonyl-CoA | EC 6.4.1.2; dG'0 -2.0 +/- 0.4 kcal/mol (eQuilibrator)
25. rxn00226 | ATP:acetate adenylyltransferase | PPi + Acetyl adenylate => ATP + Acetate + H+ | EC 6.2.1.1
26. rxn00677 | Acetyl-CoA:propanoate CoA-transferase | Acetyl-CoA + Propionate <=> Acetate + Propionyl-CoA | EC 2.8.3.1; dG'0 1.8 +/- 2.1 kcal/mol (dGPredictor)
27. rxn25164 | RXN-8807.c | Acetyl-CoA + Succinate <=> Acetate + Succinyl-CoA | EC 2.8.3.18; dG'0 -1.5 +/- 1.5 kcal/mol (dGPredictor)
28. rxn00739 | acetyl-CoA:2-oxobutanoate C-acetyltransferase (thioester-hydrolysing, carboxymethyl-forming) | CoA + H+ + (R)-2-Ethylmalate <=> H2O + Acetyl-CoA + 2-Oxobutyrate | EC 2.3.3.6
29. rxn01871 | acetyl-CoA:enzyme N6-(dihydrolipoyl)lysine S-acetyltransferase | Acetyl-CoA + Dihydrolipoamide <=> CoA + S-Acetyldihydrolipoamide | EC 2.3.1.12; dG'0 4.2 +/- 0.4 kcal/mol (eQuilibrator)
30. rxn02342 | R03270 | Lipoamide + 2-Hydroxyethyl-ThPP <=> TPP + S-Acetyldihydrolipoamide | EC 1.2.4.1; dG'0 0.4 +/- 0.5 kcal/mol (eQuilibrator)
31. rxn00902 | acetyl-CoA:3-methyl-2-oxobutanoate C-acetyltransferase (thioester-hydrolysing, carboxymethyl-forming) | CoA + H+ + 2-Isopropylmalate <=> H2O + Acetyl-CoA + 3-Methyl-2-oxobutanoate | EC 2.3.3.13, 4.1.3.12; dG'0 8.1 +/- 0.4 kcal/mol (eQuilibrator)
32. rxn03432 | R05063 | H2O + Acetyl-CoA + 2-Oxovalerate <=> CoA + H+ + 2-Propylmalate | EC 4.1.3.-
33. rxn01053 | (S)-lactaldehyde:NAD+ oxidoreductase | H2O + NAD + L-Lactaldehyde => NADH + 2 H+ + L-Lactate | EC 1.2.1.-, 1.2.1.21, 1.2.1.22; dG'0 -10.5 +/- 0.6 kcal/mol (eQuilibrator)
34. rxn00145 | (S)-Lactate:ferricytochrome-c 2-oxidoreductase | 2 Cytochrome c3+ + L-Lactate <=> Pyruvate + 2 Cytochrome c2+ | EC 1.1.2.3
35. rxn00250 | Pyruvate:carbon-dioxide ligase (ADP-forming) | ATP + Pyruvate + H2CO3 <=> ADP + Phosphate + Oxaloacetate + H+ | EC 6.4.1.1; dG'0 -0.8 +/- 0.7 kcal/mol (openTECR)
36. rxn00935 | (S)-Malate:(acceptor) oxidoreductase | Oxaloacetate + FADH2 => FAD + L-Malate | EC 1.1.5.4
37. rxn00159 | (S)-malate:NAD+ oxidoreductase (decarboxylating) | NAD + L-Malate <=> NADH + CO2 + Pyruvate | EC 1.1.1.38, 1.1.1.39
38. rxn01667 | NTP:pyruvate O2-phosphotransferase | Pyruvate + NTP <=> Phosphoenolpyruvate + H+ + NDP | EC 2.7.1.40
39. rxn01273 | (R)-Lactaldehyde:NAD+ 2-oxidoreductase | H2O + NAD + D-Lactaldehyde => NADH + 2 H+ + D-Lactate | EC 1.2.1.23; dG'0 -8.4 +/- 0.7 kcal/mol (eQuilibrator)
40. rxn00146 | (R)-Lactate:ferricytochrome-c 2-oxidoreductase | 2 Cytochrome c3+ + D-Lactate <=> Pyruvate + 2 Cytochrome c2+ | EC 1.1.2.4
41. rxn02253 | pyruvate:ubiquinone oxidoreductase | H2O + Pyruvate + Ferricytochrome b1 <=> CO2 + Acetate + 2 H+ + Ferrocytochrome b1 | EC 1.2.5.1
42. rxn01274 | (R)-S-Lactoylglutathione hydrolase | H2O + (R)-S-Lactoylglutathione => GSH + H+ + D-Lactate | EC 3.1.2.6
43. rxn00500 | (R)-Lactate:NAD+ oxidoreductase | NAD + D-Lactate <=> NADH + Pyruvate + H+ | EC 1.1.1.28; dG'0 5.0 +/- 2.3 kcal/mol (openTECR)
44. rxn12210 | pyruvate dehydrogenase (cytochrome) | H2O + Pyruvate + Q <=> CO2 + Acetate + QH2
45. rxn01618 | (S)-Lactaldehyde:NADP+ oxidoreductase | NADP + L-Lactaldehyde <=> NADPH + H+ + 2-Oxopropanal | EC 1.1.1.283, 1.2.1.49; dG'0 4.6 +/- 0.6 kcal/mol (eQuilibrator)
46. rxn00149 | pyruvaldehyde:NAD+ oxidoreductase | H2O + NAD + 2-Oxopropanal <=> NADH + Pyruvate + 2 H+ | EC 1.2.1.22, 1.2.1.23, 1.2.1.3; dG'0 -7.4 +/- 0.6 kcal/mol (eQuilibrator)
47. rxn00150 | 2-Oxopropanal:NADP+ oxidoreductase | H2O + NADP + 2-Oxopropanal <=> NADPH + Pyruvate + 2 H+ | EC 1.2.1.49; dG'0 -7.4 +/- 0.6 kcal/mol (eQuilibrator)
48. rxn00161 | (S)-Malate:NADP+ oxidoreductase(oxaloacetate-decarboxylating) | NADP + L-Malate <=> NADPH + CO2 + Pyruvate | EC 1.1.1.40
49. rxn00499 | (S)-Lactate:NAD+ oxidoreductase | NAD + L-Lactate <=> NADH + Pyruvate + H+ | EC 1.1.1.27; dG'0 4.8 +/- 1.3 kcal/mol (openTECR)
50. rxn01054 | (S)-Lactate:oxaloacetate oxidoreductase | Oxaloacetate + L-Lactate <=> Pyruvate + L-Malate | EC 1.1.99.7; dG'0 -0.6 +/- 0.4 kcal/mol (openTECR)
51. rxn00248 | (S)-malate:NAD+ oxidoreductase | NAD + L-Malate <=> NADH + Oxaloacetate + H+ | EC 1.1.1.299, 1.1.1.37; dG'0 5.6 +/- 1.1 kcal/mol (openTECR)
52. rxn00249 | (S)-malate:NADP+ oxidoreductase | NADP + L-Malate <=> NADPH + Oxaloacetate + H+ | EC 1.1.1.299, 1.1.1.82; dG'0 5.9 +/- 1.5 kcal/mol (dGPredictor)
53. rxn01831 | (R)-Lactaldehyde:NAD+ oxidoreductase | NAD + D-Lactaldehyde <=> NADH + H+ + 2-Oxopropanal | EC 1.1.1.21, 1.1.1.78, 1.1.1.79; dG'0 6.0 +/- 0.5 kcal/mol (eQuilibrator)
54. rxn08659 | (R)-lactate hydro-lyase | H2O + 2-Oxopropanal => H+ + D-Lactate | EC 4.2.1.130; dG'0 -16.0 +/- 0.8 kcal/mol (Group contribution)
55. rxn15020 | (R)-Lactate:ferricytochrome-c-553 2-oxidoreductase | D-Lactate + 2 Ferricytochrome c-553 <=> Pyruvate + 2 Ferrocytochrome c-553 | EC 1.1.2.5
56. rxn01834 | (R)-S-Lactoylglutathione methylglyoxal-lyase (isomerizing) | (R)-S-Lactoylglutathione <=> GSH + 2-Oxopropanal | EC 4.4.1.5; dG'0 5.6 +/- 0.0 kcal/mol (openTECR)
57. rxn02917 | 2-Hydroxyethylenedicarboxylate hydro-lyase | enol-Oxaloacetate => H2O + 2-Butynedioic acid | EC 4.1.1.78
58. rxn00163 | acetylenedicarboxylate carboxy-lyase (pyruvate-forming) | H2O + H+ + 2-Butynedioic acid => CO2 + Pyruvate | EC 4.1.1.78
59. rxn06109 | Succinate:ubiquinone oxidoreductase | Succinate + Q <=> Fumarate + QH2 | EC 1.3.5.1
60. rxn00799 | (S)-malate hydro-lyase (fumarate-forming) | L-Malate <=> H2O + Fumarate | EC 4.2.1.2; dG'0 0.9 +/- 0.1 kcal/mol (openTECR)
61. rxn15694 | enzyme N6-(dihydrolipoyl)lysine:NAD+ oxidoreductase | NAD + Enzyme N6-(dihydrolipoyl)lysine <=> NADH + H+ + Enzyme N6-(lipoyl)lysine | EC 1.8.1.4
62. rxn39387 | unnamed reaction | 2-Hydroxyethyl-ThPP + Enzyme N6-(lipoyl)lysine <=> TPP + [Dihydrolipoyllysine-residue acetyltransferase] S-acetyldihydrolipoyllysine
63. rxn39326 | succinate:quinone oxidoreductase | Succinate + C15602 <=> Fumarate + p-Hydroquinone
64. rxn00171 | acetaldehyde:NAD+ oxidoreductase (CoA-acetylating) | NAD + CoA + Acetaldehyde <=> NADH + Acetyl-CoA + H+ | EC 1.2.1.10; dG'0 -4.9 +/- 0.6 kcal/mol (openTECR)
65. rxn13974 | pyruvate:ferredoxin 2-oxidoreductase (CoA-acetylating) | CO2 + Acetyl-CoA + H+ + 2 Reducedferredoxin <=> CoA + Pyruvate + 2 Oxidizedferredoxin | EC 1.2.7.-, 1.2.7.1
66. rxn00229 | (S)-lactate:oxygen 2-oxidoreductase (decarboxylating) | O2 + L-Lactate => H2O + CO2 + Acetate | EC 1.13.12.4; dG'0 -118.0 +/- 1.1 kcal/mol (Group contribution)
67. rxn00330 | acetyl-CoA:glyoxylate C-acetyltransferase (thioester-hydrolysing, carboxymethyl-forming) | CoA + H+ + L-Malate <=> H2O + Acetyl-CoA + Glyoxalate | EC 2.3.3.9, 4.1.3.2; dG'0 8.1 +/- 0.5 kcal/mol (eQuilibrator)
68. rxn31433 | R_acetyl_CoA_enzyme_N6__dihydrolipoyl_lysine_S_acetyltransferase | Acetyl-CoA + Enzyme N6-(dihydrolipoyl)lysine <=> CoA + [Dihydrolipoyllysine-residue acetyltransferase] S-acetyldihydrolipoyllysine
69. rxn00506 | Acetaldehyde:NAD+ oxidoreductase | H2O + NAD + Acetaldehyde => NADH + Acetate + 2 H+ | EC 1.2.1.3, 1.2.1.5; dG'0 -9.8 +/- 0.4 kcal/mol (eQuilibrator)
70. rxn00507 | Acetaldehyde:NADP+ oxidoreductase | H2O + NADP + Acetaldehyde => NADPH + Acetate + 2 H+ | EC 1.2.1.3, 1.2.1.4, 1.2.1.5; dG'0 -9.8 +/- 0.4 kcal/mol (eQuilibrator)
71. rxn00542 | (S)-lactate acetaldehyde-lyase (formate-forming) | L-Lactate <=> Formate + Acetaldehyde | EC 4.1.2.36; dG'0 6.0 +/- 0.5 kcal/mol (eQuilibrator)
72. rxn00749 | acetaldehyde:pyrroloquinoline-quinone oxidoreductase | H2O + Acetaldehyde + Pyrroloquinoline-quinone => Acetate + H+ + PQQH2 | EC 1.2.99.3
73. rxn01057 | lactate racemase | L-Lactate <=> D-Lactate | EC 5.1.2.1; dG'0 0.0 +/- 0.7 kcal/mol (Group contribution)
74. rxn05812 | acetaldehyde:acceptor oxidoreductase | H2O + Acetaldehyde + A <=> Acetate + AH2 | EC 1.2.99.6